Reaction: ethanolamine + Long-chain carboxylate = N-(Long-chain-acyl)ethanolamine + H2O
Not balanced or not checked.
Compounds:
- ethanolamine (MNXM218; chebi:57603), C2H8NO, charge 1, SMILES [NH3+]CCO
- Long-chain carboxylate (MNXM726860; seedM:cpd11653), C3H5O2*, charge 0, SMILES [*]CCC(=O)O
- N-(Long-chain-acyl)ethanolamine (MNXM736755; seedM:cpd12456), C3H6NO2*, charge 0, SMILES [*]C(=O)NCCO
- H2O (WATER; mnx:WATER), H2O, charge 0, SMILES [H]O[H]

The same reaction in each source database:
- ModelSEED: H2O + N-(Long-chain-acyl)ethanolamine = Aminoethanol + Long-chain carboxylate

Names: N-(Long-chain-acyl)ethanolamine amidohydrolase; R02041; N-(long-chain-acyl)ethanolamine deacylase
EC numbers: 3.5.1.60 (N-(long-chain-acyl)ethanolamine deacylase)
Source identifiers: ModelSEED rxn06084
MetaNetX MNXR147500
